Pathway figure: Schematic of the biosynthetic pathway from 4-coumaric acid to flavonoid and stilbene
Paper: High-yield production of multiple O-methylated phenylpropanoids by the engineered Escherichia coli–Streptomyces cocultivation system. Heqing Cui, et al. Microb Cell Fact. 2019;18:67. PMC6456975, F1

Caption: Schematic of the biosynthetic pathway from 4-coumaric acid to flavonoid and stilbene. 4CL, 4-coumarate:CoA ligase; CHS, chalcone synthase; STS, stilbene synthase; CHI, chalcone isomerase; FNS, flavone synthase; OMT, O-methyltransferase
